Kinetic measurements of one enzymatic reaction
Rattus norvegicus: alcohol dehydrogenase (NADP+) (EC 1.1.1.2).
  - forward direction; pH 7.4, 37 °C; concentration(NADPH) 0.0001 M, concentration(unknown compound) 0.025 mg/ml, Vmax 5.867e-06 katal g^-1, Km(16-Hexadecanal) 3e-05 M

Reaction: H+ + NADPH + 16-Hexadecanal <-> NADP+ + 1-Hexadecanol (SABIO-RK)